PGAM1P5 (Homo sapiens): relations recorded in Comparative Toxicogenomics Database

PGAM1P5 is affected by ethylparaben [PMID 37690743]; sodium arsenite [PMID 34032870].